FOSL2 (Homo sapiens): relations recorded in Comparative Toxicogenomics Database
Pathway Commons computed the links between genes from records about chemicals. Many just mean that two genes share a chemical or a treatment in the cited papers.

FOSL2 changes the state of CXCL8 [PMID 31639410].
FOSL2 has its expression controlled by ESR2 [PMID 19059307]; INS [PMID 28628672]; NFE2L2 [PMID 23023193]; NOG [PMID 27188386].
FOSL2 has its state changed by CYP1A2 [PMID 15294457, 15814102]; CYP2B6 [PMID 15294457, 15814102]; CYP2D6 [PMID 15294457, 15814102]; CYP3A4 [PMID 15294457, 15814102].
FOSL2 is affected by 1-chloro-2,4-dinitrobenzene [PMID 17374397]; 17beta-estradiol [PMID 25210133, 31614463, 32387340]; 17beta-hydroxy-5alpha-androstan-3-one [PMID 29581250]; 2,3,7,8-tetrachlorodibenzodioxine [PMID 16985168, 22903824]; 3-isobutyl-1-methyl-7H-xanthine [PMID 28628672]; 4,4'-sulfonyldiphenol [PMID 31601247]; 5-aza-2'-deoxycytidine [PMID 17908484]; Bisphenol B [PMID 32387340]; Delta(9)-tetrahydrocannabinol [PMID 18454173]; N(alpha)-methyl-L-tryptophan [PMID 31054353]; Silver [PMID 26014281]; T-2 toxin [PMID 34581912]; Vincristine [PMID 23649840]; Zinc deficiency [PMID 16979875, 18356318, 18593933]; acrylamide [PMID 28959563, 32763439]; aflatoxin B1 [PMID 21641981, 22100608, 27153756]; all-trans-retinoic acid [PMID 23724009, 33167477]; amphetamine [PMID 15814102]; androgen [PMID 15486991]; aristolochic acid A [PMID 33212167]; arsenite(3-) [PMID 22959463]; atrazine [PMID 22378314]; benzo[a]pyrene [PMID 20064835, 21569818, 21714911, 22316170, 26238291, 30157460 and 1 more]; benzo[a]pyrene diol epoxide I [PMID 20018196]; bis(2-ethylhexyl) phthalate [PMID 31163220].
FOSL2 is affected by bisphenol A [PMID 32387340]; bisphenol F [PMID 28628672]; cadmium atom [PMID 24376830, 35301059]; cadmium dichloride [PMID 21219922, 25596134, 33309878]; calcitriol [PMID 16002434, 26485663]; cidofovir anhydrous [PMID 25596134]; cisplatin [PMID 25596134, 27392435, 27594783]; clodronic acid [PMID 25596134]; cocaine [PMID 15814102]; copper(II) sulfate [PMID 19549813]; coumarin [PMID 35688186]; crocidolite asbestos [PMID 16966607, 18687144]; curcumin [PMID 17148446, 17999991]; cyclosporin A [PMID 25562108]; deoxynivalenol [PMID 15371230, 15681167, 33309878, 33890134, 35307453]; dexamethasone [PMID 28628672]; dieldrin [PMID 31068361]; dimethylarsinous acid [PMID 23487506]; dioxygen [PMID 25596134]; dorsomorphin [PMID 27188386]; doxorubicin [PMID 29803840]; ethyl methanesulfonate [PMID 23649840]; eugenol [PMID 17374397]; formaldehyde [PMID 23649840]; gemcitabine [PMID 17039268].
FOSL2 is affected by geraniol [PMID 27683099]; hydrogen chloride [PMID 15046208]; indometacin [PMID 28628672]; ionomycin [PMID 15477007, 25613284]; ivermectin [PMID 32959892]; lead(0) [PMID 28903495]; leflunomide [PMID 28988120]; mercury dibromide [PMID 26272509, 27188386]; methyl methanesulfonate [PMID 23649840]; methylmercury chloride [PMID 17961207, 28001369]; nickel atom [PMID 24768652, 25583101]; nickel dichloride [PMID 17312168]; nickel sulfate [PMID 16780908, 17374397]; p-chloromercuribenzoic acid [PMID 26272509, 27188386]; paracetamol [PMID 21420995]; phenylmercury acetate [PMID 26272509, 27188386]; phorbol 13-acetate 12-myristate [PMID 15477007, 16979875, 17148446, 25613284]; pyrrolidine dithiocarbamate [PMID 15477007]; raloxifene hydrochloride [PMID 19059307]; silicon dioxide [PMID 25895662]; sunitinib [PMID 31533062]; tamoxifen [PMID 19059307]; torcetrapib [PMID 23228038]; triclosan [PMID 30510588]; urethane [PMID 28818685].
FOSL2 is affected by valproic acid [PMID 28001369, 29154799]; vorinostat [PMID 26272509, 27188386].
FOSL2 is in a complex with BRD4; JUN [PMID 11094261]; JUND; POLR2A.